# Hdac4
Organism: Mus musculus
Protein name: Histone deacetylase 4

Ligands in cell-cell communication lists:
1. Nppb (Natriuretic peptides B): listed by Ding 2016